Reaction: diphosphate + 3,7(11)-Eudesmadiene = (2E,6E)-farnesyl diphosphate
Mass and charge balanced.

The same reaction in each source database:
- MetaCyc: (2E,6E)-farnesyl diphosphate => seli-3,7(11)-diene + diphosphate
- ModelSEED: Farnesyldiphosphate = PPi + H+ + seli-3,7(11)-diene

Names: RXN-8555.c
EC numbers: 4.2.3; 4.2.3.-
Source identifiers: MetaCyc RXN-8555, ModelSEED rxn25002
MetaNetX MNXR122375
